Organism: Escherichia coli O157:H7

Sub-pathway: L-leucine from 3-methyl-2-oxobutanoate
Step 1 of 4: 2-isopropylmalate synthase, gene leuA (Z0083), UniProt Q8X9Z8, EC 2.3.3.13
  3-methyl-2-oxobutanoate + acetyl-CoA + H2O = (2S)-2-isopropylmalate + CoA + H(+) [RHEA:21524]
  Cofactors: Mn(2+)
  Location: Cytoplasm
  Function: Catalyzes the condensation of the acetyl group of acetyl-CoA with 3-methyl-2-oxobutanoate (2-ketoisovalerate) to form 3-carboxy-3-hydroxy-4-methylpentanoate (2-isopropylmalate).
  Evidence for the pathway: by sequence model
Step 2 of 4: 3-isopropylmalate dehydratase large subunit, gene leuC (Z0081), UniProt Q8XA00, EC 4.2.1.33
  (2R,3S)-3-isopropylmalate = (2S)-2-isopropylmalate [RHEA:32287]
  Cofactors: [4Fe-4S] cluster
  Function: Catalyzes the isomerization between 2-isopropylmalate and 3-isopropylmalate, via the formation of 2-isopropylmaleate.
  Evidence for the pathway: by sequence model
Step 2 of 4: 3-isopropylmalate dehydratase small subunit, gene leuD (Z0080), UniProt Q8XA01, EC 4.2.1.33
  (2R,3S)-3-isopropylmalate = (2S)-2-isopropylmalate [RHEA:32287]
  Evidence for the pathway: by sequence model
Step 3 of 4: 3-isopropylmalate dehydrogenase, gene leuB (Z0082), UniProt Q8X9Z9, EC 1.1.1.85
  (2R,3S)-3-isopropylmalate + NAD(+) = 4-methyl-2-oxopentanoate + CO2 + NADH [RHEA:32271]
  Cofactors: Mg(2+), Mn(2+)
  Location: Cytoplasm
  Function: Catalyzes the oxidation of 3-carboxy-2-hydroxy-4-methylpentanoate (3-isopropylmalate) to 3-carboxy-4-methyl-2-oxopentanoate. The product decarboxylates to 4-methyl-2 oxopentanoate.
  Evidence for the pathway: by sequence model
Step 4 of 4: Branched-chain-amino-acid aminotransferase, gene ilvE (Z5281), UniProt P0AB82, EC 2.6.1.42
  L-leucine + 2-oxoglutarate = 4-methyl-2-oxopentanoate + L-glutamate [RHEA:18321]
  L-isoleucine + 2-oxoglutarate = (S)-3-methyl-2-oxopentanoate + L-glutamate [RHEA:24801]
  L-valine + 2-oxoglutarate = 3-methyl-2-oxobutanoate + L-glutamate [RHEA:24813]
  Cofactors: pyridoxal 5'-phosphate
  Function: Acts on leucine, isoleucine and valine.

Pathway: L-leucine biosynthesis (amino-acid biosynthesis) in Escherichia coli O157:H7.
